RPRM (Homo sapiens): relations recorded in PhosphoSitePlus

RPRM has its phosphorylation controlled by CDK4 [PMID 36185355]; CDK6 [PMID 36185355].